A compound

Properties:
Formula: C27H44O3
Exact mass: 416.3290
Mol weight: 416.64

Reactions:
Cholest-5-ene-3beta,7alpha,25-triol + NAD+ <=> this compound + NADH + H+ (R08723, EC 1.1.1.181)

Pathways:
Primary bile acid biosynthesis (map00120)

Classification:
Lipids > ST  Sterol lipids > ST04 Bile acids and derivatives > ST0403 C27 bile acids, alcohols, and derivatives

Name of this compound: 7alpha,25-Dihydroxy-4-cholesten-3-one
KEGG compound C17332

Cross-references:
PubChem: 96023694
ChEBI: 81013
LIPIDMAPS: LMST04030107
J-GLOBAL: J674.519I
